EC 1.5.98.3: coenzyme F420:methanophenazine dehydrogenase (BRENDA)
Reaction: reduced coenzyme F420 + methanophenazine = oxidized coenzyme F420 + dihydromethanophenazine
Class: Oxidoreductases > Acting on the CH-NH group of donors > With other, known, physiological acceptors
Synonyms: F420-phenazine oxidoreductase, F420H2 dehydrogenase, F420H2-dehydrogenase, ffd, Fpo, FpoAHJKLMN, fpoBCDIF, FPOF
MetaCyc pathways: coenzyme B/coenzyme M regeneration I (methanophenazine-dependent)

Protein:
- Methanosarcina mazei, Methanosarcina mazei DSM 7222, Methanosarcina mazei Goe1, Methanolobus tindarius, Methanolobus tindarius DSM 2278, Methanosarcina sp., Methanothrix thermoacetophila [Abken 1998a, Welte 2011a, Baumer 2000a, Haase 1992, Welte 2011b, Baeumer 1998, Wang 2014, Abken 1998b, Welte 2011c, Baumer 2000b]
- Q9UXN9 (40 kDa subunit); Methanolobus tindarius, Methanolobus tindarius DSM 2278 [Westenberg 1999]

Natural substrates and products:
- reduced coenzyme F420 + methanophenazine -> oxidized coenzyme F420 + dihydromethanophenazine; Methanosarcina mazei, Methanosarcina mazei DSM 7222, Methanosarcina mazei Goe1, Methanolobus tindarius, Methanolobus tindarius DSM 2278, Methanosarcina sp., Methanothrix thermoacetophila [Abken 1998a, Welte 2011a, Baumer 2000a, Welte 2011b, Baeumer 1998, Westenberg 1999, Wang 2014, Abken 1998b, Welte 2011c, Baumer 2000b]

Substrates and products:
- oxidized coenzyme F420 + reduced 2,3-dimethyl-1,4-naphthoquinone -> reduced coenzyme F420 + oxidized 2,3-dimethyl-1,4-naphthoquinone; Methanosarcina mazei, Methanosarcina mazei Goe1 [Baeumer 1998]
- oxidized coenzyme F420 + reduced 2-bromophenazine -> reduced coenzyme F420 + oxidized 2-bromophenazine; Methanosarcina mazei, Methanosarcina mazei Goe1 [Baeumer 1998]
- oxidized coenzyme F420 + reduced 2-hydroxyphenazine -> reduced coenzyme F420 + oxidized 2-hydroxyphenazine; Methanosarcina mazei, Methanosarcina mazei Goe1 [Baeumer 1998]
- oxidized coenzyme F420 + reduced ferredoxin -> reduced coenzyme F420 + oxidized ferredoxin; Methanosarcina mazei, Methanosarcina mazei DSM 7222 [Welte 2011a, Welte 2011b]
- oxidized coenzyme F420 + reduced methyl viologen -> reduced coenzyme F420 + oxidized methyl viologen; Methanosarcina mazei, Methanosarcina mazei Goe1 [Baeumer 1998]
- oxidized coenzyme F420 + reduced phenazine -> reduced coenzyme F420 + oxidized phenazine; Methanosarcina mazei [Baeumer 1998]
- oxidized coenzyme F420 + reduced tetramethyl-4-benzoquinone -> reduced coenzyme F420 + oxidized tetramethyl-4-benzoquinone; Methanosarcina mazei [Baeumer 1998]
- reduced coenzyme F420 + 2-bromophenazine -> ?; Methanosarcina mazei [Abken 1998a, Abken 1998b]
- reduced coenzyme F420 + 2-hydroxyphenazine -> ?; Methanosarcina mazei [Abken 1998a, Abken 1998b]
- reduced coenzyme F420 + methyl viologen -> ?; Methanosarcina mazei [Abken 1998a, Abken 1998b]
- reduced coenzyme F420 + oxidized 2-hydroxyphenazine -> oxidized coenzyme F420 + reduced 2-hydroxyphenazine; Methanosarcina mazei, Methanosarcina mazei Goe1 [Baumer 2000a, Baumer 2000b]
- reduced coenzyme F420 + oxidized metronidazole -> oxidized coenzyme F420 + reduced metronidazole; Methanolobus tindarius, Methanolobus tindarius DSM 2278 [Haase 1992]
- reduced coenzyme F420 + phenazine -> ?; Methanosarcina mazei [Abken 1998a, Abken 1998b]
- reduced coenzyme F420 + phenazine-1-carboxylic acid -> ?; Methanosarcina mazei [Abken 1998a, Abken 1998b]

Cofactors:
- FAD; Methanosarcina mazei [Baumer 2000a, Baumer 2000b]
- iron-sulfur center (the enzyme contains iron-sulfur clusters); Methanosarcina mazei [Baumer 2000a, Baumer 2000b]

Metals and ions:
- Iron (16 mol non-heme iron per mol enzyme); Methanolobus tindarius [Haase 1992]

KM:
- 0.0054 mM for reduced coenzyme F420 (at pH 6.8 and 37°C); Methanolobus tindarius [Haase 1992]
- 0.035 mM for 2-hydroxyphenazine (at pH 7.0 and 25°C); Methanosarcina mazei [Abken 1998a, Abken 1998b]
- 0.25 mM for phenazine (at pH 7.0 and 25°C); Methanosarcina mazei [Abken 1998a, Abken 1998b]

kcat:
- 25.5 s-1 for reduced coenzyme F420 (at pH 6.8 and 37°C); Methanolobus tindarius [Haase 1992]

Specific activity:
- 0.6 µmol/min/mg (with reduced tetramethyl-4-benzoquinone as cosubstrate, at pH 7.0 and 37°C); Methanosarcina mazei [Baeumer 1998]
- 1.1 µmol/min/mg (with reduced 2,3-dimethyl-1,4-naphthoquinone as cosubstrate, at pH 7.0 and 37°C); Methanosarcina mazei [Baeumer 1998]
- 1.1 µmol/min/mg (with reduced methyl viologen as cosubstrate, at pH 7.0 and 37°C); Methanosarcina mazei [Baeumer 1998]
- 1.1 µmol/min/mg (with reduced phenazine as cosubstrate, at pH 7.0 and 37°C); Methanosarcina mazei [Baeumer 1998]
- 1.7 µmol/min/mg (with reduced 2-bromophenazine as cosubstrate, at pH 7.0 and 37°C); Methanosarcina mazei [Baeumer 1998]
- 1.8 µmol/min/mg (with phenazine as cosubstrate, at pH 7.0 and 25°C); Methanosarcina mazei [Abken 1998a, Abken 1998b]
- 10 µmol/min/mg (with methyl viologen as cosubstrate, at pH 7.0 and 25°C); Methanosarcina mazei [Abken 1998a, Abken 1998b]
- 10.4 µmol/min/mg (with reduced 2-hydroxyphenazine as cosubstrate, at pH 7.0 and 37°C); Methanosarcina mazei [Baeumer 1998]
- 4.6 µmol/min/mg (with phenazine-1-carboxylic acid as cosubstrate, at pH 7.0 and 25°C); Methanosarcina mazei [Abken 1998a, Abken 1998b]
- 8.4 µmol/min/mg (with 2-bromophenazine as cosubstrate, at pH 7.0 and 25°C); Methanosarcina mazei [Abken 1998a, Abken 1998b]
- 8.8 µmol/min/mg (with 2-hydroxyphenazine as cosubstrate, at pH 7.0 and 25°C); Methanosarcina mazei [Abken 1998a, Abken 1998b]

Function:
- malfunction (knockout mutants of the membrane-bound F420 dehydrogenase exhibit severe growth deficiencies with trimethylamine, but not with acetate, as substrates); Methanosarcina mazei [Welte 2011a, Welte 2011b]
- metabolism (the enzyme plays a major role in the oxidative part of methylotrophic methanogenesis); Methanosarcina mazei [Welte 2011a, Welte 2011b]

Localisation:
- cytoplasmic membrane; Methanosarcina mazei [Baumer 2000a, Baumer 2000b]
- membrane; Methanosarcina mazei, Methanolobus tindarius, Methanothrix thermoacetophila [Abken 1998a, Welte 2011a, Haase 1992, Welte 2011b, Abken 1998b, Welte 2011c]

Subunits:
- x * 40000, SDS-PAGE; Methanolobus tindarius [Westenberg 1999]
- x * 45000 + x * 40000 + x * 22000 + x * 18000 + x * 17000, SDS-PAGE; Methanolobus tindarius [Haase 1992]

Molecular weight:
- 115000 Da (gel filtration); Methanosarcina mazei [Baumer 2000a, Baumer 2000b]
- 120000 Da (gel filtration); Methanolobus tindarius [Haase 1992]

pH optimum:
- 6.8; Methanolobus tindarius [Haase 1992]

Temperature optimum:
- 37 °C; Methanolobus tindarius [Haase 1992]

pI:
- 5 (isoelectric focusing); Methanolobus tindarius [Haase 1992]

Stability:
- the purified enzyme becomes rapidly inactivated by repeated freezing and thawing; Methanolobus tindarius [Haase 1992]

Purification:
- DEAE-Sephacel column chromatography and EAH-Sepharose column chromatography; Methanolobus tindarius [Haase 1992]

Names used:
- F420-phenazine oxidoreductase; Methanosarcina sp. [Wang 2014]
- F420H2 dehydrogenase; Methanosarcina mazei, Methanolobus tindarius, Methanosarcina sp., Methanothrix thermoacetophila [Abken 1998a, Welte 2011a, Baumer 2000a, Welte 2011b, Baeumer 1998, Westenberg 1999, Wang 2014, Abken 1998b, Welte 2011c, Baumer 2000b]
- F420H2-dehydrogenase; Methanolobus tindarius [Haase 1992]
- ffd; Methanolobus tindarius [Westenberg 1999]
- Fpo; Methanosarcina mazei, Methanothrix thermoacetophila [Welte 2011a, Welte 2011b, Welte 2011c]
- FpoAHJKLMN; Methanosarcina mazei [Baumer 2000a, Baumer 2000b]
- fpoBCDIF; Methanosarcina mazei [Abken 1998a, Baeumer 1998, Abken 1998b]
- FPOF; Methanosarcina sp. [Wang 2014]

References:
[Abken 1998a] Abken, H.J.; Tietze, M.; Brodersen, J.; Baumer, S.; Beifuss, U.; Deppenmeier, U. Isolation and characterization of methanophenazine and function of phenazines in membrane-bound electron transport of Methanosarcina mazei Go1 (1998), J. Bacteriol., 180, 2027-2032.
[Welte 2011a] Welte, C.; Deppenmeier, U. Re-evaluation of the function of the F420 dehydrogenase in electron transport of Methanosarcina mazei (2011), FEBS J., 278, 1277-1287.
[Baumer 2000a] Baumer, S.; Ide, T.; Jacobi, C.; Johann, A.; Gottschalk, G.; Deppenmeier, U. The F420H2 dehydrogenase from Methanosarcina mazei is a Redox-driven proton pump closely related to NADH dehydrogenases (2000), J. Biol. Chem., 275, 17968-17973.
[Haase 1992] Haase, P.; Deppenmeier, U.; Blaut, M.; Gottschalk, G. Purification and characterization of F420H2-dehydrogenase from Methanolobus tindarius (1992), Eur. J. Biochem., 203, 527-531 .
[Welte 2011b] Welte, C.; Deppenmeier, U. Re-evaluation of the function of the F420 dehydrogenase in electron transport of Methanosarcina mazei (2011), FEBS J., 278, 1277-1287 .
[Baeumer 1998] Baeumer, S.; Murakami, E.; Brodersen, J.; Gottschalk, G.; Ragsdale, S.; Deppenmeier, U. The F420H2 heterodisulfide oxidoreductase system from Methanosarcina species. 2-Hydroxyphenazine mediates electron transfer from F420H2 dehydrogenase to heterodisulfide reductase (1998), FEBS Lett., 428, 295-298 .
[Westenberg 1999] Westenberg, D.; Braune, A.; Ruppert, C.; Müller, V.; Herzberg, C.; Gottschalk, G.; Blaut, M. The F420H2-dehydrogenase from Methanolobus tindarius cloning of the ffd operon and expression of the genes in Escherichia coli (1999), FEMS Microbiol. Lett., 170, 389-398 .
[Wang 2014] Wang, F.P.; Zhang, Y.; Chen, Y.; He, Y.; Qi, J.; Hinrichs, K.U.; Zhang, X.X.; Xiao, X.; Boon, N. Methanotrophic archaea possessing diverging methane-oxidizing and electron-transporting pathways (2014), ISME J., 8, 1069-1078 .
[Abken 1998b] Abken, H.; Tietze, M.; Brodersen, J.; Baumer, S.; Beifuss, U.; Deppenmeier, U. Isolation and characterization of methanophenazine and function of phenazines in membrane-bound electron transport of Methanosarcina mazei Go1 (1998), J. Bacteriol., 180, 2027-2032 .
[Welte 2011c] Welte, C.; Deppenmeier, U. Membrane-bound electron transport in Methanosaeta thermophile (2011), J. Bacteriol., 192, 2868-2870 .
[Baumer 2000b] Baumer, S.; Ide, T.; Jacobi, C.; Johann, A.; Gottschalk, G.; Deppenmeier, U. The F420H2 dehydrogenase from Methanosarcina mazei is a redox-driven proton pump closely related to NADH dehydrogenases (2000), J. Biol. Chem., 275, 17968-17973 .